Pathway figure: Neuroimmune interface and the role of glia in the pain response
Paper: Toll-like Receptor-Dependent Negative Effects of Opioids: A Battle between Analgesia and Hyperalgesia. Masaud Shah, et al. Front Immunol. 2017;8:642. PMC5450035, Figure 1
Candidate Homo sapiens genes, from OCR of the figure and alias matching: HMGB1, TNF, CCL2, IFNG, MTOR, IL1R1, CCR2

Caption: The neuroimmune interface and the role of glia in the pain response. (A) Reactive immunocompetent cells located at the site of injury release soluble mediators that diffuse into the neuroimmune interface and bind to synaptic terminals. These mediators modulate excitatory and inhibitory synaptic transmission and lead to nociceptive hypersensitivity. Mediators such as CCL2 and IL-1β elevate TNFR1 and AMPA signaling and the expression of Ca2+-permeable AMPARs. TNF also increases the phosphorylation of ERKs through the TNFR1 pathway, which then activates NMDAR activity. ROS and IL-17 induce the phosphorylation of the NR1 subunit of NMDAR. Other subunits, NR1, NR2A, and NR2B, are phosphorylated by IL-1β. Together, these mediators increase the influx of Ca2+ ions, thereby augmenting pain sensation. PGE2 activates AC through receptor stimulation of the G-protein (G), which then catalyzes the conversion of ATP into cAMP. The G-dependent rise in cAMP level is crucial for neuronal excitability. cAMP regulates the phosphorylation of ion channels, Nav1.8 and NMDAR, through PKA (). PGE2-dependent EP2 signaling also leads to the PKA-dependent inhibition of glycinergic neurotransmission via GlyR3 receptors. Taken together, mediators released by glia, injured neurons, or other central immune cells promote pain sensation and result in pathological pain in severe conditions. (B) Opioid-induced analgesia and hyperalgesia. Morph is glucuronidated into M3G and M6G in hepatocytes. Morph and its MOR active metabolite, M6G, produce analgesic effects by modulating the Ca2+ and K+ ion channels through MOR mediated signal transduction (blue arrows). MORs are associated with G-proteins; after dissociation, the Gα subunit of the G-protein moves and directly interacts with the G-protein-gated inwardly rectifying K+ channel, Kir3 (–). The dissociated Gα subunit also decreases synaptic transmission partly by inhibiting ACs, thereby reducing the cAMP-dependent Ca2+ influx (). Channel deactivation occurs after hydrolysis of GTP to GDP and Gα removal from the channel. This process causes cellular hyperpolarization and inhibits tonic neural activity. Opioid receptor-induced inhibition of Ca2+ conductance is mediated by binding of the dissociated Gβϒ subunit directly to the channel. This binding event is thought to reduce voltage activation of the channel pore opening and to enhance the analgesic effect of opioids. TLRs, expressed on neurons, glia, and other neuroimmune cells, are activated non-stereoselectively by both active and inactive isomers of Morph and its opioid-inactive metabolite M3G (). Microglial activation and subsequent proinflammatory cytokine release sensitize neurons and diminish the analgesic effects of Morph and M6G (, –). This mechanism is thought to explain the negative effects of opioids (red arrows). Abbreviations: AC, adenylyl cyclase; AMPA, α-amino-3-hydroxy-5-methyl-4-isoxazole propionic acid; AMPAR, α-amino-3-hydroxy-5-methyl-4-isoxazole propionic acid receptors; ATP, adenosine triphosphate; cAMP, cyclic adenosine monophosphate; CCL2, CC-chemokine ligand 2; CREB, cAMP response element-binding protein; EP2, prostaglandin E receptor 2; ERK, extracellular signal-regulated kinase; GlyR3, glycine receptor 3; IFN, interferon; IL, interleukin; IP3, inositol triphosphate; Morph, morphine; MOR: μ-opioid receptor; mTOR, mammalian target of rapamycin; M3G, morphine-3-glucuronide; M6G, morphine-6-glucuronide; NMDAR, N-methyl-d-aspartic acid receptors; PGE2, prostaglandin E2; PKA, protein kinase A; HSP, heat shock protein; HMGB1, high mobility group box 1 protein; ROS, reactive oxygen species; TNF, tumor necrosis factor; TNFRs, tumor necrosis factor receptors.
